Reduced, Spawning behavior
Key event 673, AOP-Wiki

Level of organisation: Individual
Component: object fertility (D005298), action abnormal
Upstream events: Reduced, Prostaglandin F2alpha concentration, plasma
Downstream events: Reduced, Ability to attract spawning mates

Part of:
- Cyclooxygenase inhibition leading to reproductive dysfunction via inhibition of female spawning behavior (AOP 100, as key event)